ALG3 (asparagine-linked glycosylation 3, alpha-1,3- mannosyltransferase homolog (S. cerevisiae))
Signalling relations curated in SPIKE. Organism: Homo sapiens.

- Interacts with: UBA1 (IP) [PMID 16713569]; RCHY1 (IP) [PMID 16713569]